Gq Histaminic Smooth Muscle Contraction (SMP0126962)

Organism: Homo sapiens
Category: Metabolite Pathway / Physiological

Description:
The H1 receptor is a histamine receptor belonging to the family of rhodopsin-like G-protein-coupled receptors. This receptor is activated by the biogenic amine histamine. It is expressed in smooth muscles, on vascular endothelial cells, in the heart, and in the central nervous system. The H1 receptor is linked to an intracellular G-protein (Gq) that activates phospholipase C and the inositol triphosphate (IP3) signalling pathway. Histamine H1 receptors are activated by endogenous histamine, which is released by neurons that have their cell bodies in the tuberomammillary nucleus of the hypothalamus. Gq protein alpha subunit is a family of heterotrimeric G protein alpha subunits. This family is also commonly called the Gq/11 (Gq/G11) family or Gq/11/14/15 family to include closely related family members. G alpha subunits may be referred to as Gq alpha, Gαq, or Gqα. Gq proteins couple to G protein-coupled receptors to activate beta-type phospholipase C (PLC-β) enzymes. PLC-β in turn hydrolyzes phosphatidylinositol 4,5-bisphosphate (PIP2) to diacyl glycerol (DAG) and inositol trisphosphate (IP3). IP3 acts as a second messenger to release stored calcium into the cytoplasm, while DAG acts as a second messenger that activates protein kinase C (PKC). The general function of Gq is to activate intracellular signaling pathways in response to activation of cell surface G protein-coupled receptors (GPCRs). GPCRs function as part of a three-component system of receptor-transducer-effector. The transducer in this system is a heterotrimeric G protein, composed of three subunits: a Gα protein such as Gαq, and a complex of two tightly linked proteins called Gβ and Gγ in a Gβγ complex. When not stimulated by a receptor, Gα is bound to guanosine diphosphate (GDP) and to Gβγ to form the inactive G protein trimer. When the receptor binds an activating ligand outside the cell (such as a hormone or neurotransmitter), the activated receptor acts as a guanine nucleotide exchange factor to promote GDP release from and guanosine triphosphate (GTP) binding to Gα, which drives dissociation of GTP-bound Gα from Gβγ. Gq/11/14/15 proteins all activate beta-type phospholipase C (PLC-β) to signal through calcium and PKC signaling pathways. PLC-β then cleaves a specific plasma membrane phospholipid, phosphatidylinositol 4,5-bisphosphate (PIP2) into diacyl glycerol (DAG) and inositol 1,4,5-trisphosphate (IP3). DAG remains bound to the membrane, and IP3 is released as a soluble molecule into the cytoplasm. IP3 diffuses to bind to IP3 receptors, a specialized calcium channel in the endoplasmic reticulum (ER). These channels are specific to calcium and only allow the passage of calcium from the ER into the cytoplasm. Since cells actively sequester calcium in the ER to keep cytoplasmic levels low, this release causes the cytosolic concentration of calcium to increase, causing a cascade of intracellular changes and activity through calcium binding proteins and calcium-sensitive processes. The functions of H1 activating the Gq signalling cascade in smooth muscle include ileum contraction and bronchoconstriction mainly.

Proteins:
Myosin light chain kinase, smooth muscle (MYLK, Q15746); Myosin light chain 3 (MYL3, P08590); Inositol 1,4,5-trisphosphate receptor type 1 (ITPR1, Q14643); Voltage-dependent L-type calcium channel subunit beta-1 (CACNB1, Q02641); Voltage-dependent L-type calcium channel subunit alpha-1C (CACNA1C, Q13936); Voltage-dependent calcium channel subunit alpha-2/delta-1 (CACNA2D1, P54289); Calmodulin

Genes in the diagram:
PRKCA, GNAS, PLCB1, GNB1, PPP1CB, CALM1, GNGT1

Compounds and other labels in the diagram:
Calcium; diacylglycerol; Guanosine diphosphate; Guanosine triphosphate; Histamine; Inositol 1,4,5-trisphosphate; Magnesium; Manganese; Phosphatidylinositol 4,5-bisphosphate; Protein

References:
PMID 29126136, PMID 3113327, PMID 7579038, PMID 4024912, PMID 9311023, PMID 3417683, PMID 3357795, PMID 2789520, PMID 10198165, PMID 8575746, PMID 9160829, PMID 6385987, PMID 7925473